Protein: TNFRSF10A (TNF receptor superfamily member 10a)
Species: Homo sapiens
Database: PhosphoSitePlus regulatory sites
Protein type: Membrane protein, integral
UniProt: O00220

Modified sites with a known effect (2):
- K273 ubiquitylation: SGCGGDPkCMDRVCF | function: receptor internalization, induced; protein degradation; molecular association, regulation | process: carcinogenesis, inhibited; apoptosis, induced; apoptosis, inhibited | protein binding: MARCH1 (induced); MARCH8 (induced) | note: proapoptotic effect of TRAIL (chemotherapy) | PMID 23300075; 28671676
- S424 O-GlcNAc: NKTGRNAsIHTLLDA | domain Death | process: apoptosis, induced | note: TRAIL-mediated cell death apoptosis and necrosis, TRAIL resistance | PMID 30987996
